MNXR200005: reaction in the MetaNetX namespace

Reaction: L-citrulline (MNXM732471) + H2O (WATER) = L-ornithine (MNXM741175) + carbamate (MNXM742)
Mass and charge balanced.
Compounds:
- L-citrulline (MNXM732471; chebi:57743), C6H13N3O3, charge 0, SMILES NC(=O)NCCC[C@H]([NH3+])C(=O)[O-]
- H2O (WATER; mnx:WATER), H2O, charge 0, SMILES [H]O[H]
- L-ornithine (MNXM741175; chebi:46911), C5H13N2O2, charge 1, SMILES [NH3+]CCC[C@H]([NH3+])C(=O)[O-]
- carbamate (MNXM742; chebi:13941), CH2NO2, charge -1, SMILES [H]N([H])C(=O)[O-]

The same reaction in each source database:
- MetaCyc RXN-23370: L-citrulline + H2O => L-ornithine + carbamate
